Automatic matches of the figure's words to Homo sapiens gene names (unchecked): VEGFA, CD36, MTOR, FOXO1

Caption: The scheme of the underlying mechanisms about WBVT-induced improvements on muscle mass and strength in elderly people. WBVT might improve muscle mass and strength in elderly people through intra- (promoting myogenesis by increasing the levels of MRFs, stathmin, type I collagen and decorin, and activating PI3K/Akt pathway, increasing protein synthesis (via activating PI3K/Akt/mTOR pathway) and decreasing protein degradation (by FoxO1-mediated MURF1 and MAFbx expression)) and extra-muscular pathways (improving muscle capillary via downregulating anti-angiogenic factor CD36 and upregulating pro-angiogenic factor (VEGF-A), and enhancing neuromuscular transmission via improving NMJ structure)
Paper: Whole-body vibration training improves muscle mass and strength in older adults through intra- and extra-muscular pathways. Xiangyang Tian, et al. Front Cell Dev Biol. 2025;13(NA). PMC12591996, F6
Pathway figure: Scheme of the underlying mechanisms about WBVT-induced improvements on muscle mass and strength in elderly people
